A KEGG ortholog group

## Reactions catalysed
4-Hydroxybenzoate <=> Phenol + CO2 (R01238)

## Pathways
Aminobenzoate degradation (map00627)
Microbial metabolism in diverse environments (map01120)

## Functional classification
Enzymes > 4. Lyases > 4.1  Carbon-carbon lyases > 4.1.1  Carboxy-lyases > 4.1.1.61  4-hydroxybenzoate decarboxylase

This ortholog is 4-hydroxybenzoate decarboxylase subunit C.
KEGG ortholog K16239
Symbol: bsdC
EC: 4.1.1.61

## Cross-references
COG: COG0043
GO: 0018799

## References
Liu J et al. Purification and characterization of a 4-hydroxybenzoate decarboxylase from Chlamydophila pneumoniae AR39. Curr Microbiol 54:102-7 (2007) doi:10.1007/s00284-006-0153-z
